Equation: (2S,6S)-2,6-diaminopimelate = meso-2,6-diaminopimelate
Left side:
- (2S,6S)-2,6-diaminopimelate [(2S,6S)-2,6-diaminopimelic acid dizwitterion]: CHEBI:57609; formula C7H14N2O4, charge 0; SMILES [NH3+][C@@H](CCC[C@H]([NH3+])C(=O)[O-])C(=O)[O-]
Right side:
- meso-2,6-diaminopimelate [meso-2,6-diaminopimelic acid dizwitterion]: CHEBI:57791; formula C7H14N2O4, charge 0; SMILES [NH3+][C@H](CCC[C@H]([NH3+])C(=O)[O-])C(=O)[O-]
Reaction SMILES (left to right): [NH3+][C@@H](CCC[C@H]([NH3+])C(=O)[O-])C(=O)[O-]>>[NH3+][C@H](CCC[C@H]([NH3+])C(=O)[O-])C(=O)[O-]
Status: approved, chemically balanced.

- Legionella pneumophila subsp. pneumophila (strain Philadelphia 1 / ATCC 33152 / DSM 7513): dapF (Q5ZYK6; by sequence model)
- Leifsonia xyli subsp. xyli (strain CTCB07): dapF (Q6AE05; by sequence model)
- Leptospira biflexa serovar Patoc (strain Patoc 1 / Ames): dapF (B0SC36; by sequence model)
- Leptospira borgpetersenii serovar Hardjo-bovis (strain JB197): dapF (Q04W97; by sequence model)
- Leptospira borgpetersenii serovar Hardjo-bovis (strain L550): dapF (Q04X60; by sequence model)
- Leptospira interrogans serogroup Icterohaemorrhagiae serovar Lai (strain 56601): dapF (Q8F9V5; by sequence model)
- Leptospira interrogans serogroup Icterohaemorrhagiae serovar copenhageni (strain Fiocruz L1-130): dapF (Q72W63; by sequence model)
- Leptothrix cholodnii (strain ATCC 51168 / LMG 8142 / SP-6) (Leptothrix discophora (strain SP-6)): dapF (B1Y6S6; by sequence model)
- Ligilactobacillus salivarius (strain UCC118) (Lactobacillus salivarius): dapF (Q1WTU5; by sequence model)
- Listeria innocua serovar 6a (strain ATCC BAA-680 / CLIP 11262): dapF (Q929Z7; by sequence model)
- Listeria monocytogenes serotype 4a (strain HCC23): dapF (B8DBR3; by sequence model)
- Listeria monocytogenes serotype 4b (strain CLIP80459): dapF (C1KWW2; by sequence model)
- Listeria monocytogenes serotype 4b (strain F2365): dapF (Q71Y02; by sequence model)
- Listeria monocytogenes serovar 1/2a (strain ATCC BAA-679 / EGD-e): dapF (Q8Y5N9; by sequence model)
- Listeria welshimeri serovar 6b (strain ATCC 35897 / DSM 20650 / CCUG 15529 / CIP 8149 / NCTC 11857 / SLCC 5334 / V8): dapF (A0AKC4; by sequence model)
- Magnetococcus marinus (strain ATCC BAA-1437 / JCM 17883 / MC-1): dapF (A0LE31; by sequence model)
- Mannheimia succiniciproducens (strain KCTC 0769BP / MBEL55E): dapF (Q65RL9; by sequence model)
- Mesorhizobium japonicum (strain LMG 29417 / CECT 9101 / MAFF 303099) (Mesorhizobium loti (strain MAFF 303099)): dapF (Q98EB6; by sequence model)
- Methanocaldococcus jannaschii (strain ATCC 43067 / DSM 2661 / JAL-1 / JCM 10045 / NBRC 100440) (Methanococcus jannaschii): dapF (Q58519; by sequence model)
- Methanocella arvoryzae (strain DSM 22066 / NBRC 105507 / MRE50): dapF (Q0W3B6; by sequence model)
- Methanococcus aeolicus (strain ATCC BAA-1280 / DSM 17508 / OCM 812 / Nankai-3): dapF (A6UTH4; by sequence model)
- Methanococcus maripaludis (strain C5 / ATCC BAA-1333): dapF (A4FXV0; by sequence model)
- Methanococcus maripaludis (strain C6 / ATCC BAA-1332): dapF (A9AB27; by sequence model)
- Methanococcus maripaludis (strain C7 / ATCC BAA-1331): dapF (A6VFK8; by sequence model)
- Methanococcus maripaludis (strain DSM 14266 / JCM 13030 / NBRC 101832 / S2 / LL): dapF (Q6LYS1; by sequence model)
- Methanopyrus kandleri (strain AV19 / DSM 6324 / JCM 9639 / NBRC 100938): dapF (Q8TY71; by sequence model)
- Methanothermobacter thermautotrophicus (strain ATCC 29096 / DSM 1053 / JCM 10044 / NBRC 100330 / Delta H) (Methanobacterium thermoautotrophicum): dapF (O27389; by sequence model)
- Methanothrix thermoacetophila (strain DSM 6194 / JCM 14653 / NBRC 101360 / PT) (Methanosaeta thermophila): dapF (A0B6C1; by sequence model)
- Methylibium petroleiphilum (strain ATCC BAA-1232 / LMG 22953 / PM1): dapF (A2SKV9; by sequence model)
- Methylobacterium nodulans (strain LMG 21967 / CNCM I-2342 / ORS 2060): dapF (B8I9H6; by sequence model)
- Methylobacterium sp. (strain 4-46): dapF (B0UCI8; by sequence model)
- Methylocella silvestris (strain DSM 15510 / CIP 108128 / LMG 27833 / NCIMB 13906 / BL2): dapF (B8EM14; by sequence model)
- Methylorubrum extorquens (strain CM4 / NCIMB 13688) (Methylobacterium extorquens): dapF (B7KQM2; by sequence model)
- Methylorubrum extorquens (strain PA1) (Methylobacterium extorquens): dapF (A9W6A5; by sequence model)
- Methylorubrum populi (strain ATCC BAA-705 / NCIMB 13946 / BJ001) (Methylobacterium populi): dapF (B1ZDT1; by sequence model)
- Microcystis aeruginosa (strain NIES-843 / IAM M-2473): dapF (B0JJ58; by sequence model)
- Moorella thermoacetica (strain ATCC 39073 / JCM 9320): dapF (Q2RK34; by sequence model)
- Mycobacterium avium (strain 104): dapF (A0QIQ8; by sequence model)
- Mycobacterium bovis (strain ATCC BAA-935 / AF2122/97): dapF (P63898; by sequence model)
- Mycobacterium bovis (strain BCG / Pasteur 1173P2): dapF (A1KM64; by sequence model)
- Mycobacterium bovis (strain BCG / Tokyo 172 / ATCC 35737 / TMC 1019): dapF (C1AFI5; by sequence model)
- Mycobacterium leprae (strain Br4923): dapF (B8ZQU1; by sequence model)
- Mycobacterium leprae (strain TN): dapF (P46814; by sequence model)
- Mycobacterium marinum (strain ATCC BAA-535 / M): dapF (B2HL16; by sequence model)
- Mycobacterium sp. (strain JLS): dapF (A3PYF9; by sequence model)
- Mycobacterium sp. (strain KMS): dapF (A1UEZ9; by sequence model)
- Mycobacterium tuberculosis (strain ATCC 25177 / H37Ra): dapF (A5U678; by sequence model)
- Mycobacterium tuberculosis (strain CDC 1551 / Oshkosh): dapF (P9WP18; by sequence model)
- Mycobacterium ulcerans (strain Agy99): dapF (A0PT80; by sequence model)
- Mycobacteroides abscessus (strain ATCC 19977 / DSM 44196 / CCUG 20993 / CIP 104536 / JCM 13569 / NCTC 13031 / TMC 1543 / L948) (Mycobacterium abscessus): dapF (B1MD00; by sequence model)
- Mycolicibacterium gilvum (strain PYR-GCK) (Mycobacterium gilvum (strain PYR-GCK)): dapF (A4TCN3; by sequence model)
- Mycolicibacterium paratuberculosis (strain ATCC BAA-968 / K-10) (Mycobacterium paratuberculosis): dapF (Q73W21; by sequence model)
- Mycolicibacterium smegmatis (strain ATCC 700084 / mc(2)155) (Mycobacterium smegmatis): dapF (A0QVY0; by sequence model)
- Mycolicibacterium vanbaalenii (strain DSM 7251 / JCM 13017 / BCRC 16820 / KCTC 9966 / NRRL B-24157 / PYR-1) (Mycobacterium vanbaalenii): dapF (A1T7U8; by sequence model)
- Natranaerobius thermophilus (strain ATCC BAA-1301 / DSM 18059 / JW/NM-WN-LF): dapF (B2A663; by sequence model)
- Neisseria meningitidis serogroup A / serotype 4A (strain DSM 15465 / Z2491): dapF (Q9JV69; by sequence model)
- Neisseria meningitidis serogroup B (strain ATCC BAA-335 / MC58): dapF (Q9K060; by sequence model)
- Nitratiruptor sp. (strain SB155-2): dapF (A6Q160; by sequence model)
- Nitrobacter hamburgensis (strain DSM 10229 / NCIMB 13809 / X14): dapF (Q1QHJ3; by sequence model)
- Nitrosococcus oceani (strain ATCC 19707 / BCRC 17464 / JCM 30415 / NCIMB 11848 / C-107): dapF (Q3JEA2; by sequence model)
- Nitrosomonas europaea (strain ATCC 19718 / CIP 103999 / KCTC 2705 / NBRC 14298): dapF (Q82U84; by sequence model)
- Nitrosomonas eutropha (strain DSM 101675 / C91 / Nm57): dapF (Q0AIP0; by sequence model)
- Nitrosospira multiformis (strain ATCC 25196 / NCIMB 11849 / C 71): dapF (Q2Y5Z0; by sequence model)
- Nostoc punctiforme (strain ATCC 29133 / PCC 73102): dapF (B2J3A7; by sequence model)
- Nostoc sp. (strain PCC 7120 / SAG 25.82 / UTEX 2576): dapF2 (P54897; by sequence model); dapF1 (Q8YVD0; by sequence model)
- Oceanobacillus iheyensis (strain DSM 14371 / CIP 107618 / JCM 11309 / KCTC 3954 / HTE831): dapF (Q8ENX2; by sequence model)
- Oryza sativa subsp. indica (Rice): DAPF (A2ZLS4)
- Oryza sativa subsp. japonica (Rice): DAPF (Q2QNF7)
- Parabacteroides distasonis (strain ATCC 8503 / DSM 20701 / CIP 104284 / JCM 5825 / NCTC 11152): dapF (A6L8U3; by sequence model)
- Paraburkholderia phymatum (strain DSM 17167 / CIP 108236 / LMG 21445 / STM815) (Burkholderia phymatum): dapF (B2JJY4; by sequence model)
- Paraburkholderia phytofirmans (strain DSM 17436 / LMG 22146 / PsJN) (Burkholderia phytofirmans): dapF (B2T1P5; by sequence model)
- Paraburkholderia xenovorans (strain LB400): dapF (Q146W2; by sequence model)
- Paracidovorax citrulli (strain AAC00-1) (Acidovorax citrulli): dapF (A1TKA9; by sequence model)
- Pasteurella multocida (strain Pm70): dapF (P57962; by sequence model)
- Pectobacterium atrosepticum (strain SCRI 1043 / ATCC BAA-672) (Erwinia carotovora subsp. atroseptica): dapF (Q6CZG8; by sequence model)
- Pectobacterium carotovorum subsp. carotovorum (strain PC1): dapF (C6DHB7; by sequence model)
- Pelagibacter ubique (strain HTCC1062): dapF (Q4FP10; by sequence model)
- Pelotomaculum thermopropionicum (strain DSM 13744 / JCM 10971 / SI): dapF (A5D193; by sequence model)
- Phenylobacterium zucineum (strain HLK1): dapF (B4RCE2; by sequence model)
- Phocaeicola vulgatus (strain ATCC 8482 / DSM 1447 / JCM 5826 / CCUG 4940 / NBRC 14291 / NCTC 11154) (Bacteroides vulgatus): dapF (A6L7E5; by sequence model)
- Photobacterium profundum (strain SS9): dapF (Q6LLN5; by sequence model)
- Photorhabdus laumondii subsp. laumondii (strain DSM 15139 / CIP 105565 / TT01) (Photorhabdus luminescens subsp. laumondii): dapF (Q7MYN5; by sequence model)
- Picosynechococcus sp. (strain ATCC 27264 / PCC 7002 / PR-6) (Agmenellum quadruplicatum): dapF (B1XP39; by sequence model)
- Prochlorococcus marinus (strain MIT 9313): dapF (Q7V7M5; by sequence model)
- Prochlorococcus marinus (strain NATL1A): dapF (A2C243; by sequence model)
- Prochlorococcus marinus (strain NATL2A): dapF (Q46L14; by sequence model)
- Proteus mirabilis (strain HI4320): dapF (B4F1X7; by sequence model)
- Pseudoalteromonas atlantica (strain T6c / ATCC BAA-1087): dapF (Q15NG5; by sequence model)
- Pseudoalteromonas translucida (strain TAC 125): dapF (Q3IEW3; by sequence model)
- Pseudomonas aeruginosa (strain ATCC 15692 / DSM 22644 / CIP 104116 / JCM 14847 / LMG 12228 / 1C / PRS 101 / PAO1): dapF (Q51564; by sequence model)
- Pseudomonas aeruginosa (strain LESB58): dapF (B7V5G9; by sequence model)
- Pseudomonas aeruginosa (strain UCBPP-PA14): dapF (Q02E84; by sequence model)
- Pseudomonas entomophila (strain DSM 28517 / CCUG 61470 / CECT 7985 / L48): dapF (Q1I303; by sequence model)
- Pseudomonas fluorescens: dapF (O05322; by sequence model)
- Pseudomonas fluorescens (strain Pf0-1): dapF (Q3K4R8; by sequence model)
- Pseudomonas paraeruginosa (strain DSM 24068 / PA7) (Pseudomonas aeruginosa (strain PA7)): dapF (A6VE52; by sequence model)
- Pseudomonas putida (strain ATCC 47054 / DSM 6125 / CFBP 8728 / NCIMB 11950 / KT2440): dapF (Q88CF3; by sequence model)
- Pseudomonas putida (strain GB-1): dapF (B0KQ41; by sequence model)
- Pseudomonas putida (strain W619): dapF (B1J1W0; by sequence model)
- Pseudomonas savastanoi pv. phaseolicola (strain 1448A / Race 6) (Pseudomonas syringae pv. phaseolicola (strain 1448A / Race 6)): dapF (Q48C02; by sequence model)
- Pseudomonas syringae pv. syringae (strain B728a): dapF (Q500B6; by sequence model)
- Pseudomonas syringae pv. tomato (strain ATCC BAA-871 / DC3000): dapF (Q88B09; by sequence model)
- Psychrobacter arcticus (strain DSM 17307 / VKM B-2377 / 273-4): dapF (Q4FV85; by sequence model)
- Psychrobacter cryohalolentis (strain ATCC BAA-1226 / DSM 17306 / VKM B-2378 / K5): dapF (Q1QE99; by sequence model)
- Psychrobacter sp. (strain PRwf-1): dapF (A5WCB3; by sequence model)
- Psychromonas ingrahamii (strain DSM 17664 / CCUG 51855 / 37): dapF (A1SQZ9; by sequence model)
- Ralstonia nicotianae (strain ATCC BAA-1114 / GMI1000) (Ralstonia solanacearum): dapF (Q8Y344; by sequence model)
- Ralstonia pickettii (strain 12J): dapF (B2UD25; by sequence model)
- Rhizobium etli (strain ATCC 51251 / DSM 11541 / JCM 21823 / NBRC 15573 / CFN 42): dapF (Q2K386; by sequence model)
- Rhizobium leguminosarum bv. trifolii (strain WSM2304): dapF (B5ZTH4; by sequence model)
- Rhizobium meliloti (strain 1021) (Ensifer meliloti) (Sinorhizobium meliloti): dapF (Q92L46; by sequence model)
- Rhizobium rhizogenes (strain K84 / ATCC BAA-868) (Agrobacterium radiobacter): dapF (B9JCL3; by sequence model)
- Rhizorhabdus wittichii (strain DSM 6014 / CCUG 31198 / JCM 15750 / NBRC 105917 / EY 4224 / RW1) (Sphingomonas wittichii): dapF (A5VAG4; by sequence model)
- Rhodococcus erythropolis (strain PR4 / NBRC 100887): dapF (C0ZYN8; by sequence model)
- Rhodococcus jostii (strain RHA1): dapF (Q0S1N7; by sequence model)
- Rhodococcus opacus (strain B4): dapF (C1B393; by sequence model)
- Rhodopseudomonas palustris (strain ATCC BAA-98 / CGA009): dapF (Q6ND59; by sequence model)
- Rhodopseudomonas palustris (strain BisA53): dapF (Q07UV4; by sequence model)
- Rhodopseudomonas palustris (strain BisB18): dapF (Q21CU6; by sequence model)
- Rhodopseudomonas palustris (strain BisB5): dapF (Q13DT7; by sequence model)
- Rhodopseudomonas palustris (strain HaA2): dapF (Q2J390; by sequence model)
- Rhodopseudomonas palustris (strain TIE-1): dapF (B3Q862; by sequence model)
- Rhodospirillum centenum (strain ATCC 51521 / SW): dapF (B6IP82; by sequence model)
- Rickettsia africae (strain ESF-5): dapF (C3PNE1; by sequence model)
- Rickettsia akari (strain Hartford): dapF (A8GND7; by sequence model)
- Rickettsia bellii (strain OSU 85-389): dapF (A8GWH4; by sequence model)
- Rickettsia bellii (strain RML369-C): dapF (Q1RIT1; by sequence model)
- Rickettsia canadensis (strain McKiel): dapF (A8EZ08; by sequence model)
- Rickettsia conorii (strain ATCC VR-613 / Malish 7): dapF (Q92I41; by sequence model)
- Rickettsia felis (strain ATCC VR-1525 / URRWXCal2) (Rickettsia azadi): dapF (Q4ULS7; by sequence model)
- Rickettsia massiliae (strain Mtu5): dapF (A8F1I9; by sequence model)
- Rickettsia peacockii (strain Rustic): dapF (C4K2A3; by sequence model)
- Rickettsia prowazekii (strain Madrid E): dapF (Q9ZDB7; by sequence model)
- Rickettsia rickettsii (strain Iowa): dapF (B0BXH3; by sequence model)
- Rickettsia rickettsii (strain Sheila Smith): dapF (A8GS10; by sequence model)
- Rickettsia typhi (strain ATCC VR-144 / Wilmington): dapF (Q68WW4; by sequence model)
- Rippkaea orientalis (strain PCC 8801 / RF-1) (Cyanothece sp. (strain PCC 8801)): dapF (B7K1E7; by sequence model)
- Ruthia magnifica subsp. Calyptogena magnifica: dapF (A1AWJ5; by sequence model)
- Saccharophagus degradans (strain 2-40 / ATCC 43961 / DSM 17024): dapF (Q21P78; by sequence model)
- Salmonella agona (strain SL483): dapF (B5EZS3; by sequence model)
- Salmonella dublin (strain CT_02021853): dapF (B5FNU5; by sequence model)
- Salmonella heidelberg (strain SL476): dapF (B4TB37; by sequence model)
- Salmonella newport (strain SL254): dapF (B4SZ51; by sequence model)
- Salmonella paratyphi A (strain AKU_12601): dapF (B5BIV6; by sequence model)
- Salmonella paratyphi A (strain ATCC 9150 / SARB42): dapF (Q5PKM6; by sequence model)
- Salmonella paratyphi B (strain ATCC BAA-1250 / SPB7): dapF (A9MY70; by sequence model)
- Salmonella schwarzengrund (strain CVM19633): dapF (B4TNV9; by sequence model)
- Salmonella typhi: dapF (P0A1F3; by sequence model)
- Salmonella typhimurium (strain LT2 / SGSC1412 / ATCC 700720): dapF (P0A1F2; by sequence model)
- Serratia proteamaculans (strain 568): dapF (A8G852; by sequence model)
- Shewanella amazonensis (strain ATCC BAA-1098 / SB2B): dapF (A1SAP5; by sequence model)
- Shewanella baltica (strain OS155 / ATCC BAA-1091): dapF (A3D9Q0; by sequence model)
- Shewanella baltica (strain OS185): dapF (A6WTF5; by sequence model)
- Shewanella baltica (strain OS195): dapF (A9L5F5; by sequence model)
- Shewanella baltica (strain OS223): dapF (B8E690; by sequence model)
- Shewanella denitrificans (strain OS217 / ATCC BAA-1090 / DSM 15013): dapF (Q12S90; by sequence model)
- Shewanella frigidimarina (strain NCIMB 400): dapF (Q088K8; by sequence model)
- Shewanella loihica (strain ATCC BAA-1088 / PV-4): dapF (A3Q9P7; by sequence model)
- Shewanella oneidensis (strain ATCC 700550 / JCM 31522 / CIP 106686 / LMG 19005 / NCIMB 14063 / MR-1): dapF (Q8E9H5; by sequence model)
- Shewanella putrefaciens (strain CN-32 / ATCC BAA-453): dapF (A4YBF7; by sequence model)
- Shewanella sediminis (strain HAW-EB3): dapF (A8G0W0; by sequence model)
- Shewanella sp. (strain ANA-3): dapF (A0KS65; by sequence model)
- Shewanella sp. (strain MR-4): dapF (Q0HN95; by sequence model)
- Shewanella sp. (strain MR-7): dapF (Q0HQJ2; by sequence model)
- Shewanella sp. (strain W3-18-1): dapF (A1RPD2; by sequence model)
- Shewanella woodyi (strain ATCC 51908 / MS32): dapF (B1KQD0; by sequence model)
- Shigella boydii serotype 18 (strain CDC 3083-94 / BS512): dapF (B2TUW5; by sequence model)
- Shigella flexneri serotype 5b (strain 8401): dapF (Q0SZ00; by sequence model)
- Sodalis glossinidius (strain morsitans): dapF (Q2NQF4; by sequence model)
- Sphingopyxis alaskensis (strain DSM 13593 / LMG 18877 / RB2256) (Sphingomonas alaskensis): dapF (Q1GPI7; by sequence model)
- Streptomyces coelicolor (strain ATCC BAA-471 / A3(2) / M145): dapF (O69969; by sequence model)
- Stutzerimonas stutzeri (strain A1501) (Pseudomonas stutzeri): dapF (A4VGW5; by sequence model)
- Synechococcus elongatus (strain ATCC 33912 / PCC 7942 / FACHB-805) (Anacystis nidulans R2): dapF (Q31LW2; by sequence model)
- Synechococcus sp. (strain ATCC 27144 / PCC 6301 / SAUG 1402/1) (Anacystis nidulans): dapF (Q5N013; by sequence model)
- Synechococcus sp. (strain JA-2-3B'a(2-13)) (Cyanobacteria bacterium Yellowstone B-Prime): dapF (Q2JLR0; by sequence model)
- Synechococcus sp. (strain JA-3-3Ab) (Cyanobacteria bacterium Yellowstone A-Prime): dapF (Q2JUV6; by sequence model)
- Synechocystis sp. (strain ATCC 27184 / PCC 6803 / Kazusa): dapF (P74667; by sequence model)
- Teredinibacter turnerae (strain ATCC 39867 / T7901): dapF (C5BUL6; by sequence model)
- Thermobifida fusca (strain YX): dapF (Q47RR3; by sequence model)
- Thermosynechococcus vestitus (strain NIES-2133 / IAM M-273 / BP-1): dapF (Q8DGM2; by sequence model)
- Thioalkalivibrio sulfidiphilus (strain HL-EbGR7): dapF (B8GT89; by sequence model)
- Tolumonas auensis (strain DSM 9187 / NBRC 110442 / TA 4): dapF (C4LDU8; by sequence model)
- Trichodesmium erythraeum (strain IMS101): dapF (Q116P1; by sequence model)
- Variovorax paradoxus (strain S110): dapF (C5CND4; by sequence model)
- Vesicomyosocius okutanii subsp. Calyptogena okutanii (strain HA): dapF (A5CWN5; by sequence model)
- Vibrio atlanticus (strain LGP32) (Vibrio splendidus (strain Mel32)): dapF (B7VMD4; by sequence model)
- Vibrio campbellii (strain ATCC BAA-1116): dapF (A7N0W0; by sequence model)
- Vibrio cholerae serotype O1 (strain ATCC 39315 / El Tor Inaba N16961): dapF (Q9KVL6; by sequence model)
- Vibrio cholerae serotype O1 (strain ATCC 39541 / Classical Ogawa 395 / O395): dapF (A5F4I6; by sequence model)
- Vibrio parahaemolyticus serotype O3:K6 (strain RIMD 2210633): dapF (Q87KJ4; by sequence model)
- Vibrio vulnificus (strain CMCP6): dapF (Q8DD81; by sequence model)
- Vibrio vulnificus (strain YJ016): dapF (Q7MQC1; by sequence model)
- Wigglesworthia glossinidia brevipalpis: dapF (Q8D2T4; by sequence model)
- Wolbachia sp. subsp. Brugia malayi (strain TRS): dapF (Q5GSB8; by sequence model)
- Wolbachia sp. subsp. Drosophila simulans (strain wRi): dapF (C0R4N2; by sequence model)
- Xanthomonas campestris pv. campestris (strain 8004): dapF (Q4UYY2; by sequence model)
- Xanthomonas campestris pv. campestris (strain ATCC 33913 / DSM 3586 / NCPPB 528 / LMG 568 / P 25): dapF (Q8P548; by sequence model)
- Xanthomonas campestris pv. campestris (strain B100): dapF (B0RNK1; by sequence model)
- Xanthomonas citri pv. citri (strain 306): dapF (Q8PPQ1; by sequence model)
- Xanthomonas euvesicatoria pv. vesicatoria (strain 85-10) (Xanthomonas campestris pv. vesicatoria): dapF (Q3BXU3; by sequence model)
- Xanthomonas oryzae pv. oryzae (strain MAFF 311018): dapF (Q2NYV5; by sequence model)
- Xylella fastidiosa (strain 9a5c): dapF (Q9PD98; by sequence model)
- Xylella fastidiosa (strain M12): dapF (B0U6U5; by sequence model)
- Xylella fastidiosa (strain M23): dapF (B2IA16; by sequence model)
- Xylella fastidiosa (strain Temecula1 / ATCC 700964): dapF (Q87DI4; by sequence model)
- Yersinia enterocolitica serotype O:8 / biotype 1B (strain NCTC 13174 / 8081): dapF (A1JI90; by sequence model)
- Yersinia pestis: dapF (P46357; by sequence model)
- Yersinia pestis (strain Pestoides F): dapF (A4TRA3; by sequence model)
- Yersinia pestis bv. Antiqua (strain Angola): dapF (A9R8K5; by sequence model)
- Yersinia pestis bv. Antiqua (strain Antiqua): dapF (Q1CBM6; by sequence model)
- Yersinia pestis bv. Antiqua (strain Nepal516): dapF (Q1CNH8; by sequence model)
- Yersinia pseudotuberculosis serotype I (strain IP32953): dapF (Q66FZ5; by sequence model)
- Yersinia pseudotuberculosis serotype IB (strain PB1/+): dapF (B2K072; by sequence model)
- Yersinia pseudotuberculosis serotype O:1b (strain IP 31758): dapF (A7FD74; by sequence model)
- Yersinia pseudotuberculosis serotype O:3 (strain YPIII): dapF (B1JPE1; by sequence model)
- Zymomonas mobilis subsp. mobilis (strain ATCC 31821 / ZM4 / CP4): dapF (Q5NNL4; by sequence model)

Literature: PMID:23426375, PMID:28176858, PMID:13412646, PMID:19013471, PMID:17889830

Enzyme classification: EC 5.1.1.7, diaminopimelate epimerase
Gene Ontology function: GO:0008837 diaminopimelate epimerase activity
Cross-references: EcoCyc DIAMINOPIMEPIM-RXN; MetaCyc DIAMINOPIMEPIM-RXN; KEGG R02735
Rhea entry RHEA:15393. (part 2 of 2)
